bisphenol A (part 26 of 39)
Homo sapiens, Comparative Toxicogenomics Database, MeSH C006780

- [bisphenol A co-treated with Fulvestrant] results in increased methylation of MIR5680 gene (PMID 31601247)
- [bisphenol A co-treated with Fulvestrant] results in increased methylation of MIR643 gene (PMID 31601247)
- [bisphenol A co-treated with Fulvestrant] results in increased methylation of MIR661 gene (PMID 31601247)
- [bisphenol A co-treated with Fulvestrant] results in increased methylation of MIR922 gene (PMID 31601247)
- [bisphenol A co-treated with Fulvestrant] results in decreased methylation of MIR924HG gene (PMID 31601247)
- [bisphenol A co-treated with Fulvestrant] results in increased methylation of MIR99AHG gene (PMID 31601247)
- [bisphenol A co-treated with Fulvestrant] results in increased methylation of MIRLET7BHG gene (PMID 31601247)
- [bisphenol A co-treated with Fulvestrant] results in decreased methylation of MITF gene (PMID 31601247)
- Fulvestrant inhibits the reaction [bisphenol A results in decreased expression of MKI67 mRNA] (PMID 28701262)
- [bisphenol A co-treated with Fulvestrant] results in increased methylation of MKRN7P gene (PMID 31601247)
- [naringenin co-treated with bisphenol A] results in increased expression of MLH1 mRNA (PMID 36235125)
- [naringenin metabolite co-treated with bisphenol A] results in increased expression of MLH1 mRNA (PMID 36235125)
- Acetylcysteine inhibits the reaction [bisphenol A promotes the reaction [Selenium deficiency results in increased expression of MLKL mRNA]] (PMID 37422542)
- Acetylcysteine inhibits the reaction [bisphenol A promotes the reaction [Selenium deficiency results in increased expression of MLKL protein]] (PMID 37422542)
- bisphenol A promotes the reaction [Selenium deficiency results in increased expression of MLKL mRNA] (PMID 37422542)
- bisphenol A promotes the reaction [Selenium deficiency results in increased expression of MLKL protein] (PMID 37422542)
- Melatonin inhibits the reaction [bisphenol A results in increased expression of MLKL protein] (PMID 36549428)
- necrostatin-1 inhibits the reaction [bisphenol A promotes the reaction [Selenium deficiency results in increased expression of MLKL mRNA]] (PMID 37422542)
- necrostatin-1 inhibits the reaction [bisphenol A promotes the reaction [Selenium deficiency results in increased expression of MLKL protein]] (PMID 37422542)
- [bisphenol A co-treated with Fulvestrant] results in increased methylation of MLLT10 gene (PMID 31601247)
- [bisphenol A co-treated with Fulvestrant] results in decreased methylation of MMP11 gene (PMID 31601247)
- [bisphenol A co-treated with Fulvestrant] results in increased methylation of MMP17 gene (PMID 31601247)
- 2-(2-amino-3-methoxyphenyl)-4H-1-benzopyran-4-one inhibits the reaction [bisphenol A results in increased expression of and results in increased activity of MMP2 protein] (PMID 24997338)
- 2-(2-amino-3-methoxyphenyl)-4H-1-benzopyran-4-one inhibits the reaction [bisphenol A results in increased expression of MMP2 protein] (PMID 25312822)
- 2-(4-morpholinyl)-8-phenyl-4H-1-benzopyran-4-one inhibits the reaction [bisphenol A results in increased expression of and results in increased activity of MMP2 protein] (PMID 24997338)
- 2-(4-morpholinyl)-8-phenyl-4H-1-benzopyran-4-one inhibits the reaction [bisphenol A results in increased expression of MMP2 mRNA] (PMID 19956873)
- 2-(4-morpholinyl)-8-phenyl-4H-1-benzopyran-4-one inhibits the reaction [bisphenol A results in increased expression of MMP2 protein] (PMID 19956873)
- 3,3'-diindolylmethane inhibits the reaction [bisphenol A results in increased expression of MMP2 protein] (PMID 28844962)
- 4-(6-bromo-1,3-benzodioxol-5-yl)-3a,4,5,9b-3H-cyclopenta(c)quinoline inhibits the reaction [bisphenol A results in increased expression of MMP2 protein] (PMID 25312822)
- [bisphenol A co-treated with Fulvestrant] results in decreased methylation of MMP2 gene (PMID 31601247)
- bisphenol A results in decreased expression of and results in decreased activity of MMP2 protein (PMID 38372072)
- bisphenol A results in increased expression of and results in increased activity of MMP2 protein (PMID 24997338)
- Fulvestrant inhibits the reaction [bisphenol A results in increased expression of MMP2 mRNA] (PMID 19956873)
- Fulvestrant inhibits the reaction [bisphenol A results in increased expression of MMP2 protein] (PMID 19956873, 26407941, 28844962)
- Genistein inhibits the reaction [bisphenol A results in increased expression of MMP2 protein] (PMID 26407941)
- RTKI cpd inhibits the reaction [bisphenol A results in increased expression of MMP2 protein] (PMID 25312822)
- 2-(2-amino-3-methoxyphenyl)-4H-1-benzopyran-4-one inhibits the reaction [bisphenol A results in increased expression of MMP9 protein] (PMID 24997338, 25312822)
- 2-(4-morpholinyl)-8-phenyl-4H-1-benzopyran-4-one inhibits the reaction [bisphenol A results in increased expression of MMP9 mRNA] (PMID 19956873)
- 2-(4-morpholinyl)-8-phenyl-4H-1-benzopyran-4-one inhibits the reaction [bisphenol A results in increased expression of MMP9 protein] (PMID 19956873, 24997338)
- 3,3'-diindolylmethane inhibits the reaction [bisphenol A results in increased expression of MMP9 protein] (PMID 28844962)
- 4-(6-bromo-1,3-benzodioxol-5-yl)-3a,4,5,9b-3H-cyclopenta(c)quinoline inhibits the reaction [bisphenol A results in increased expression of MMP9 protein] (PMID 25312822)
- Acetylcysteine inhibits the reaction [bisphenol A results in increased expression of MMP9 mRNA] (PMID 33437163)
- Acetylcysteine inhibits the reaction [bisphenol A results in increased expression of MMP9 protein] (PMID 33437163)
- Asian ginseng inhibits the reaction [bisphenol A results in increased expression of MMP9 mRNA] (PMID 33437163)
- Asian ginseng inhibits the reaction [bisphenol A results in increased expression of MMP9 protein] (PMID 33437163)
- [bisphenol A co-treated with mono-(2-ethylhexyl)phthalate co-treated with mono-benzyl phthalate co-treated with monobutyl phthalate] results in increased secretion of MMP9 protein (PMID 30398665)
- bisphenol A results in decreased expression of and results in decreased activity of MMP9 protein (PMID 38372072)
- bisphenol A results in increased expression of and results in increased activity of MMP9 protein (PMID 24997338)
- Fulvestrant inhibits the reaction [bisphenol A results in increased expression of MMP9 mRNA] (PMID 19956873, 25534675)
- Fulvestrant inhibits the reaction [bisphenol A results in increased expression of MMP9 protein] (PMID 19956873, 25534675, 25690688)
- RTKI cpd inhibits the reaction [bisphenol A results in increased expression of MMP9 protein] (PMID 25312822)
- [bisphenol A co-treated with Fulvestrant] results in increased methylation of MMS19 gene (PMID 31601247)
- [bisphenol A co-treated with Fulvestrant] results in increased methylation of MOB2 gene (PMID 31601247)
- [bisphenol A co-treated with Fulvestrant] results in increased methylation of MOCS1 gene (PMID 31601247)
- [bisphenol A co-treated with Fulvestrant] results in decreased methylation of MOG gene (PMID 31601247)
- [bisphenol A co-treated with Fulvestrant] results in decreased methylation of MOGAT3 gene (PMID 31601247)
- [bisphenol A co-treated with Fulvestrant] results in increased methylation of MORC1 gene (PMID 31601247)
- [bisphenol A co-treated with Fulvestrant] results in increased methylation of MORF4L2 gene (PMID 31601247)
- [bisphenol A co-treated with Fulvestrant] results in decreased methylation of MOS gene (PMID 31601247)
- [ginger extract results in increased abundance of Oils, Volatile] inhibits the reaction [bisphenol A results in increased expression of MOV10 protein] (PMID 33376534)
- [bisphenol A co-treated with Fulvestrant] results in increased methylation of MPC1L gene (PMID 31601247)
- [bisphenol A co-treated with Fulvestrant] results in increased methylation of MPDU1 gene (PMID 31601247)
- [bisphenol A co-treated with Fulvestrant] results in increased methylation of MPHOSPH9 gene (PMID 31601247)
- [ginger extract results in increased abundance of Oils, Volatile] inhibits the reaction [bisphenol A results in decreased expression of MPI protein] (PMID 33376534)
- [bisphenol A co-treated with Fulvestrant] results in increased methylation of MR1 gene (PMID 31601247)
- [bisphenol A co-treated with Fulvestrant] results in decreased methylation of MRAP2 gene (PMID 31601247)
- [bisphenol A co-treated with mono-(2-ethylhexyl)phthalate co-treated with mono-benzyl phthalate co-treated with monobutyl phthalate] results in decreased expression of MRC1 mRNA (PMID 30398665)
- [bisphenol A co-treated with Fulvestrant] results in increased methylation of MRGPRG gene (PMID 31601247)
- [bisphenol A co-treated with Fulvestrant] results in increased methylation of MRGPRX4 gene (PMID 31601247)
- [bisphenol A co-treated with Fulvestrant] results in decreased methylation of MROH1 gene (PMID 31601247)
- [bisphenol A co-treated with Fulvestrant] results in increased methylation of MROH5 gene (PMID 31601247)
- [bisphenol A co-treated with Fulvestrant] results in decreased methylation of MROH8 gene (PMID 31601247)
- [bisphenol A co-treated with Fulvestrant] results in decreased methylation of MROH9 gene (PMID 31601247)
- [ginger extract results in increased abundance of Oils, Volatile] inhibits the reaction [bisphenol A results in decreased expression of MRPL13 protein] (PMID 33376534)
- [ginger extract results in increased abundance of Oils, Volatile] inhibits the reaction [bisphenol A results in increased expression of MRPL33 protein] (PMID 33376534)
- [[ginger extract results in increased abundance of Oils, Volatile] which co-treated with bisphenol A] affects the expression of MRPL39 protein (PMID 33376534)
- [[ginger extract results in increased abundance of Oils, Volatile] which co-treated with bisphenol A] affects the expression of MRPL41 protein (PMID 33376534)
- [bisphenol A co-treated with Fulvestrant] results in increased methylation of MRPS11 gene (PMID 31601247)
- [bisphenol A co-treated with Fulvestrant] results in decreased methylation of MRPS30 gene (PMID 31601247)
- [bisphenol A co-treated with Fulvestrant] results in increased methylation of MRTFA gene (PMID 31601247)
- [bisphenol A co-treated with Fulvestrant] results in increased methylation of MRTFB gene (PMID 31601247)
- [bisphenol A co-treated with Fulvestrant] results in increased methylation of MS4A5 gene (PMID 31601247)
- [naringenin metabolite co-treated with bisphenol A] results in increased expression of MSH2 mRNA (PMID 36235125)
- [bisphenol A co-treated with Fulvestrant] results in increased methylation of MSI1 gene (PMID 31601247)
- [bisphenol A co-treated with Fulvestrant] results in increased methylation of MSI2 gene (PMID 31601247)
- [bisphenol A co-treated with Fulvestrant] results in decreased methylation of MSN gene (PMID 31601247)
- [bisphenol A co-treated with Fulvestrant] results in increased methylation of MSRA gene (PMID 31601247)
- [bisphenol A co-treated with Fulvestrant] results in increased methylation of MT1IP gene (PMID 31601247)
- [bisphenol A co-treated with Fulvestrant] results in decreased methylation of MTHFD1L gene (PMID 31601247)
- [bisphenol A co-treated with Fulvestrant] results in increased methylation of MTLN gene (PMID 31601247)
- [bisphenol A co-treated with Fulvestrant] results in increased methylation of MTMR3 gene (PMID 31601247)
- [bisphenol A co-treated with Fulvestrant] results in decreased methylation of MTMR7 gene (PMID 31601247)
- [bisphenol A co-treated with Fulvestrant] results in increased methylation of MTNR1A gene (PMID 31601247)
- 1-(4-(6-bromobenzo(1,3)dioxol-5-yl)-3a,4,5,9b-tetrahydro-3H-cyclopenta(c)quinolin-8-yl)ethanone promotes the reaction [bisphenol A results in increased phosphorylation of MTOR protein] (PMID 28882636)
- [Estradiol co-treated with bisphenol A] results in increased expression of MTOR mRNA (PMID 29783106)
- [bisphenol A co-treated with Fulvestrant] affects the methylation of MTTP gene (PMID 31601247)
- [bisphenol A co-treated with Fulvestrant] results in decreased methylation of MTUS2 gene (PMID 31601247)
- [[ginger extract results in increased abundance of Oils, Volatile] which co-treated with bisphenol A] affects the expression of MUC1 protein (PMID 33376534)
- [bisphenol A co-treated with Fulvestrant] results in decreased methylation of MUC16 gene (PMID 31601247)
- bisphenol A results in decreased expression of and results in decreased secretion of MUC2 protein (PMID 30841469)
- [bisphenol A co-treated with Fulvestrant] results in increased methylation of MUC21 gene (PMID 31601247)
- [bisphenol A co-treated with Fulvestrant] results in increased methylation of MUC5B gene (PMID 31601247)
- [bisphenol A co-treated with Fulvestrant] results in decreased methylation of MUC6 gene (PMID 31601247)
- [bisphenol A co-treated with Fulvestrant] results in increased methylation of MVB12B gene (PMID 31601247)
- [bisphenol A co-treated with Fulvestrant] results in decreased methylation of MX1 gene (PMID 31601247)
- [bisphenol A co-treated with Fulvestrant] results in increased methylation of MXI1 gene (PMID 31601247)
- [bisphenol A co-treated with Fulvestrant] results in increased methylation of MXRA7 gene (PMID 31601247)
- [bisphenol A co-treated with Fulvestrant] results in increased methylation of MYB gene (PMID 31601247)
- [bisphenol A co-treated with mono-(2-ethylhexyl)phthalate] results in increased expression of MYC protein (PMID 34910997)
- tubastatin A inhibits the reaction [[bisphenol A co-treated with mono-(2-ethylhexyl)phthalate] results in increased expression of MYC protein] (PMID 34910997)
- tubastatin A inhibits the reaction [bisphenol A results in increased expression of MYC protein] (PMID 34910997)
- [bisphenol A co-treated with Fulvestrant] results in decreased methylation of MYEF2 gene (PMID 31601247)
- [Phenolsulfonphthalein deficiency co-treated with bisphenol A deficiency] results in increased expression of MYH1 protein (PMID 31629898)
- [bisphenol A co-treated with Fulvestrant] results in increased methylation of MYH14 gene (PMID 31601247)
- [bisphenol A co-treated with Fulvestrant] results in increased methylation of MYH3 gene (PMID 31601247)
- [bisphenol A co-treated with Fulvestrant] results in increased methylation of MYL6 gene (PMID 31601247)
- [ginger extract results in increased abundance of Oils, Volatile] inhibits the reaction [bisphenol A results in decreased expression of MYL6B protein] (PMID 33376534)
- [bisphenol A co-treated with Fulvestrant] results in increased methylation of MYLK gene (PMID 31601247)
- [bisphenol A co-treated with Fulvestrant] results in increased methylation of MYLK4 gene (PMID 31601247)
- [Phenolsulfonphthalein deficiency co-treated with bisphenol A deficiency] results in increased expression of MYO10 protein (PMID 31629898)
- [bisphenol A co-treated with Fulvestrant] results in increased methylation of MYO16 gene (PMID 31601247)
- [bisphenol A co-treated with Fulvestrant] results in increased methylation of MYO1B gene (PMID 31601247)
- [bisphenol A co-treated with Fulvestrant] results in decreased methylation of MYO1D gene (PMID 31601247)
- [bisphenol A co-treated with Fulvestrant] results in increased methylation of MYO1E gene (PMID 31601247)
- [bisphenol A co-treated with Fulvestrant] results in increased methylation of MYO3B gene (PMID 31601247)
- [Phenolsulfonphthalein deficiency co-treated with bisphenol A] results in increased expression of MYO5C protein (PMID 31629898)
- [bisphenol A co-treated with Fulvestrant] results in increased methylation of MYO7A gene (PMID 31601247)
- [bisphenol A co-treated with Quercetin metabolite] results in increased expression of MYOD1 mRNA (PMID 36982678)
- [bisphenol A co-treated with Quercetin] results in increased expression of MYOD1 mRNA (PMID 36982678)
- [naringenin co-treated with bisphenol A] results in increased expression of MYOD1 mRNA (PMID 36235125)
- [naringenin metabolite co-treated with bisphenol A] results in increased expression of MYOD1 mRNA (PMID 36235125)
- [bisphenol A co-treated with Fulvestrant] results in increased methylation of MYOM2 gene (PMID 31601247)
- [bisphenol A co-treated with Fulvestrant] results in increased methylation of MYRIP gene (PMID 31601247)
- [bisphenol A co-treated with Fulvestrant] results in increased methylation of MYT1L gene (PMID 31601247)
- [bisphenol A co-treated with Fulvestrant] results in increased methylation of NAALAD2 gene (PMID 31601247)
- [bisphenol A co-treated with Fulvestrant] affects the methylation of NACC2 gene (PMID 31601247)
- [bisphenol A co-treated with Fulvestrant] results in decreased methylation of NADK gene (PMID 31601247)
- [bisphenol A co-treated with Fulvestrant] affects the methylation of NALF1 gene (PMID 31601247)
- [bisphenol A co-treated with perfluorooctane sulfonic acid] results in decreased expression of NANOG mRNA (PMID 37834465)
- [bisphenol A co-treated with perfluorooctanoic acid co-treated with bisphenol S co-treated with perfluorooctane sulfonic acid] results in decreased expression of NANOG mRNA (PMID 37834465)
- [bisphenol A co-treated with Fulvestrant] results in decreased methylation of NAP1L4 gene (PMID 31601247)
- [bisphenol A co-treated with Fulvestrant] results in decreased methylation of NAP1L6P gene (PMID 31601247)
- [bisphenol A co-treated with Fulvestrant] results in decreased methylation of NAT1 gene (PMID 31601247)
- [bisphenol A co-treated with Fulvestrant] results in increased methylation of NAXD gene (PMID 31601247)
- [bisphenol A co-treated with Fulvestrant] results in increased methylation of NBEAP1 gene (PMID 31601247)
- [bisphenol A co-treated with Fulvestrant] results in increased methylation of NCAM2 gene (PMID 31601247)
- [bisphenol A co-treated with Fulvestrant] results in increased methylation of NCAPG2 gene (PMID 31601247)
- [bisphenol A co-treated with Fulvestrant] results in increased methylation of NCAPH2 gene (PMID 31601247)
- [bisphenol A co-treated with Fulvestrant] results in increased methylation of NCBP1 gene (PMID 31601247)
- [bisphenol A co-treated with Fulvestrant] results in increased methylation of NCEH1 gene (PMID 31601247)
- [bisphenol A co-treated with Fulvestrant] results in decreased methylation of NCF4 gene (PMID 31601247)
- [bisphenol A co-treated with Fulvestrant] results in decreased methylation of NCK2 gene (PMID 31601247)
- [bisphenol A co-treated with Fulvestrant] results in decreased methylation of NCKAP5 gene (PMID 31601247)
- [bisphenol A co-treated with Fulvestrant] results in increased methylation of NCL gene (PMID 31601247)
- [bisphenol A co-treated with Fulvestrant] results in decreased methylation of NCLN gene (PMID 31601247)
- [bisphenol A co-treated with Fulvestrant] results in increased methylation of NCOA1 gene (PMID 31601247)
- bisphenol A inhibits the reaction [[Triiodothyronine co-treated with NCOA1 protein] results in increased activity of THRB protein] (PMID 22227104)
- bisphenol A promotes the reaction [NCOA1 protein binds to and results in increased activity of NR1I2 protein] (PMID 22214767)
- bisphenol A promotes the reaction [NCOA1 protein binds to NR1I2 protein] (PMID 11581012)
- Melatonin inhibits the reaction [bisphenol A results in increased expression of NCOA1 protein] (PMID 29330934)
- bisphenol A promotes the reaction [NCOA2 protein binds to THRB protein] (PMID 29146198)
- Melatonin inhibits the reaction [bisphenol A results in increased expression of NCOA3 protein] (PMID 29330934)
- [bisphenol A co-treated with Fulvestrant] results in increased methylation of NCOR1 gene (PMID 31601247)
- bisphenol A inhibits the reaction [NCOR1 protein binds to and results in decreased activity of NR1I2 protein] (PMID 22214767)
- bisphenol A inhibits the reaction [Thyroxine inhibits the reaction [NCOR1 protein binds to and results in decreased activity of THRB protein]] (PMID 22227104)
- bisphenol A inhibits the reaction [Thyroxine inhibits the reaction [THRB protein binds to NCOR1 protein]] (PMID 22227104)
- bisphenol A inhibits the reaction [Triiodothyronine inhibits the reaction [NCOR1 protein binds to and results in decreased activity of THRB protein]] (PMID 22227104)
- bisphenol A inhibits the reaction [Triiodothyronine inhibits the reaction [THRB protein binds to NCOR1 protein]] (PMID 22227104)
- SRC inhibits the reaction [bisphenol A inhibits the reaction [Thyroxine inhibits the reaction [NCOR1 protein binds to and results in decreased activity of THRB protein]]] (PMID 22227104)
- SRC inhibits the reaction [bisphenol A inhibits the reaction [Triiodothyronine inhibits the reaction [NCOR1 protein binds to and results in decreased activity of THRB protein]]] (PMID 22227104)
- [bisphenol A co-treated with Fulvestrant] results in increased methylation of NCOR2 gene (PMID 31601247)
- bisphenol A inhibits the reaction [NCOR2 protein binds to and results in decreased activity of NR1I2 protein] (PMID 22214767)
- bisphenol A inhibits the reaction [Thyroxine inhibits the reaction [THRB protein binds to NCOR2 protein]] (PMID 22227104)
- bisphenol A inhibits the reaction [Triiodothyronine inhibits the reaction [THRB protein binds to NCOR2 protein]] (PMID 22227104)
- SRC inhibits the reaction [bisphenol A inhibits the reaction [Thyroxine inhibits the reaction [NCOR2 protein binds to and results in decreased activity of THRB protein]]] (PMID 22227104)
- SRC inhibits the reaction [bisphenol A inhibits the reaction [Triiodothyronine inhibits the reaction [NCOR2 protein binds to and results in decreased activity of THRB protein]]] (PMID 22227104)
- [bisphenol A co-treated with Fulvestrant] results in decreased methylation of NCR3LG1 gene (PMID 31601247)
- [ginger extract results in increased abundance of Oils, Volatile] inhibits the reaction [bisphenol A results in increased expression of ND2 protein] (PMID 33376534)
- [bisphenol A co-treated with Fulvestrant] results in increased methylation of NDC1 gene (PMID 31601247)
- [bisphenol A co-treated with Fulvestrant] results in decreased methylation of NDEL1 gene (PMID 31601247)
- [bisphenol A co-treated with Fulvestrant] results in decreased methylation of NDNF gene (PMID 31601247)
- [bisphenol A co-treated with Fulvestrant] results in decreased methylation of NDRG3 gene (PMID 31601247)
- [bisphenol A co-treated with Fulvestrant] results in decreased methylation of NDST4 gene (PMID 31601247)
- [bisphenol A co-treated with Fulvestrant] results in decreased methylation of NDUFA10 gene (PMID 31601247)
- [[ginger extract results in increased abundance of Oils, Volatile] which co-treated with bisphenol A] affects the expression of NDUFA8 protein (PMID 33376534)
- Melatonin inhibits the reaction [bisphenol A results in decreased expression of NDUFB8 protein] (PMID 36549428)
- [bisphenol A co-treated with Fulvestrant] results in decreased methylation of NDUFS4 gene (PMID 31601247)
- [[ginger extract results in increased abundance of Oils, Volatile] which co-treated with bisphenol A] affects the expression of NDUFS4 protein (PMID 33376534)
- [bisphenol A co-treated with Fulvestrant] results in increased methylation of NECAB1 gene (PMID 31601247)
- [bisphenol A co-treated with Fulvestrant] results in decreased methylation of NECAP1 gene (PMID 31601247)
- [bisphenol A co-treated with Fulvestrant] results in increased methylation of NEGR1 gene (PMID 31601247)
- [bisphenol A co-treated with Fulvestrant] results in decreased methylation of NEK10 gene (PMID 31601247)
- [bisphenol A co-treated with Fulvestrant] results in increased methylation of NEK11 gene (PMID 31601247)
- [bisphenol A co-treated with Fulvestrant] results in decreased methylation of NELFA gene (PMID 31601247)
- [ginger extract results in increased abundance of Oils, Volatile] inhibits the reaction [bisphenol A results in decreased expression of NELFA protein] (PMID 33376534)
- [Phenolsulfonphthalein deficiency co-treated with bisphenol A] results in increased expression of NEMF protein (PMID 31629898)
- [bisphenol A co-treated with Fulvestrant] results in decreased methylation of NEMP1 gene (PMID 31601247)
- [bisphenol A co-treated with decabromobiphenyl ether] results in decreased expression of NES protein (PMID 28597690)
- [bisphenol A co-treated with Fulvestrant] results in increased methylation of NES gene (PMID 31601247)
- [bisphenol A co-treated with Fulvestrant] results in increased methylation of NETO1 gene (PMID 31601247)
- [[ginger extract results in increased abundance of Oils, Volatile] which co-treated with bisphenol A] affects the expression of NEURL4 protein (PMID 33376534)
- bisphenol A affects the reaction [Bucladesine affects the expression of NEUROG1 mRNA] (PMID 31400064)
- bisphenol A affects the reaction [Bucladesine affects the expression of NEUROG1 protein] (PMID 31400064)
- [naringenin co-treated with bisphenol A] results in increased expression of NF1 mRNA (PMID 36235125)
- [naringenin metabolite co-treated with bisphenol A] results in increased expression of NF1 mRNA (PMID 36235125)
- [bisphenol A co-treated with Fulvestrant] results in increased methylation of NFASC gene (PMID 31601247)
- [bisphenol A co-treated with Fulvestrant] results in increased methylation of NFATC1 gene (PMID 31601247)
- [bisphenol A co-treated with Fulvestrant] results in decreased methylation of NFATC2 gene (PMID 31601247)
- PPARGC1A protein promotes the reaction [bisphenol A results in increased expression of NFE2L1 protein] (PMID 35597549)
- 2-(7-(3,4-dimethoxyphenyl)imidazo(1,2-c)pyrimidin-5-ylamino)nicotinamide inhibits the reaction [bisphenol A results in increased expression of NFE2L2 protein] (PMID 37257343)
- 2-aminoethoxydiphenylborane inhibits the reaction [bisphenol A results in increased expression of NFE2L2 protein] (PMID 33408296)
- 6-chloro-2,3,4,9-tetrahydro-1H-carbazole-1-carboxamide inhibits the reaction [Melatonin inhibits the reaction [bisphenol A results in decreased expression of NFE2L2 protein]] (PMID 36549428)
- Acetylcysteine inhibits the reaction [bisphenol A results in increased expression of NFE2L2 protein] (PMID 37257343)
- bisphenol A results in increased expression of and affects the localization of NFE2L2 protein (PMID 37257343)
- Melatonin inhibits the reaction [bisphenol A results in decreased expression of NFE2L2 protein] (PMID 36549428)
- [bisphenol A co-treated with Fulvestrant] results in decreased methylation of NFIB gene (PMID 31601247)
- [Phenolsulfonphthalein deficiency co-treated with bisphenol A] results in increased expression of NFIB protein (PMID 31629898)
- [bisphenol A co-treated with Fulvestrant] results in increased methylation of NFIX gene (PMID 31601247)
- 6-(4-fluorophenyl)-2,3-dihydro-5-(4-pyridinyl)imidazo(2,1-b)thiazole inhibits the reaction [bisphenol A results in increased expression of NFKB1 protein] (PMID 20499049)
- [bisphenol A co-treated with Fulvestrant] results in decreased methylation of NFKB1 gene (PMID 31601247)
- [bisphenol A co-treated with Quercetin metabolite] results in decreased expression of NFKB1 mRNA (PMID 36982678)
- [naringenin co-treated with bisphenol A] results in increased expression of NFKB1 mRNA (PMID 36235125)
- [naringenin metabolite co-treated with bisphenol A] results in increased expression of NFKB1 mRNA (PMID 36235125)
- Phytochemicals inhibits the reaction [bisphenol A affects the localization of [RELA protein binds to NFKB1 protein]] (PMID 20499049)
- Phytochemicals inhibits the reaction [bisphenol A results in increased expression of NFKB1 protein] (PMID 20499049)
- Staurosporine inhibits the reaction [bisphenol A results in increased expression of NFKB1 protein] (PMID 20499049)
- bisphenol A results in increased degradation of and results in increased phosphorylation of NFKBIA protein (PMID 28709031)
- Curcumin inhibits the reaction [bisphenol A results in increased expression of NFKBIA protein modified form] (PMID 29793316)
- Fulvestrant inhibits the reaction [bisphenol A results in decreased expression of NFKBIA protein] (PMID 27522653)
- [bisphenol A co-treated with Fulvestrant] results in increased methylation of NFX1 gene (PMID 31601247)
- [bisphenol A co-treated with Fulvestrant] results in decreased methylation of NGEF gene (PMID 31601247)
- [bisphenol A co-treated with Fulvestrant] results in increased methylation of NHEJ1 gene (PMID 31601247)
- Melatonin promotes the reaction [bisphenol A results in increased expression of NHEJ1 mRNA] (PMID 36633214)
- [bisphenol A co-treated with Fulvestrant] results in increased methylation of NHLH1 gene (PMID 31601247)
- [bisphenol A co-treated with Fulvestrant] results in increased methylation of NHSL2 gene (PMID 31601247)
- [bisphenol A co-treated with Fulvestrant] results in increased methylation of NIBAN3 gene (PMID 31601247)
- [bisphenol A co-treated with Fulvestrant] results in decreased methylation of NID1 gene (PMID 31601247)
- [bisphenol A co-treated with Fulvestrant] results in increased methylation of NID2 gene (PMID 31601247)
- [Phenolsulfonphthalein deficiency co-treated with bisphenol A] results in increased expression of NIFK protein (PMID 31629898)
- [bisphenol A co-treated with Fulvestrant] results in increased methylation of NINJ2 gene (PMID 31601247)
- [bisphenol A co-treated with Fulvestrant] results in increased methylation of NKAPL gene (PMID 31601247)
- [bisphenol A co-treated with Fulvestrant] results in decreased methylation of NLGN2 gene (PMID 31601247)
